MNXR131471: alpha-amylase

Reaction: p-Nitrophenylmaltohexaoside + H2O = 4-nitrophenol + maltohexaose
Not balanced or not checked.
Compounds:
- p-Nitrophenylmaltohexaoside (MNXM168803; sabiorkM:27946)
- H2O (WATER; mnx:WATER), H2O, charge 0, SMILES [H]O[H]
- 4-nitrophenol (MNXM526; chebi:57917), C6H4NO3, charge -1, SMILES O=[N+]([O-])C1=CC=C([O-])C=C1
- maltohexaose (MNXM728029; chebi:27445), C36H62O31, charge 0, SMILES O=C[C@H](O)[C@@H](O)[C@H](O[C@H]1O[C@H](CO)[C@@H](O[C@H]2O[C@H](CO)[C@@H](O[C@H]3O[C@H](CO)[C@@H](O[C@H]4O[C@H](CO)[C@@H](O[C@H]5O[C@H](CO)[C@@H](O)[C@H](O)[C@H]5O)[C@H](O)[C@H]4O)[C@H](O)[C@H]3O)[C@H](O)[C@H]2O)[C@H](O)[C@H]1O)[C@H](O)CO
EC numbers: 3.2.1.1 (alpha-amylase)

The same reaction in each source database:
- SABIO-RK 12725: H2O + p-Nitrophenylmaltohexaoside = p-Nitrophenol + Maltohexaose
